3-Aminopropanal (cpd01504) in ModelSEED biochemistry

formula C3H8NO, charge 1, mass 74.0; SMILES [NH3+]CCC=O; InChIKey PCXDJQZLDDHMGX-UHFFFAOYSA-O

Synonyms: 3-APA; 3-amino-propanal; 3-aminopropionaldehyde; 3-ammoniopropanal(1+); 3-oxopropan-1-aminium; APAL; beta-Aminopropion aldehyde

KEGG C05665; MetaCyc CPD-6082; ChEBI 58374; BiGG aproa

Formed in:
- H2O + O2 + 1,3-Propanediamine => NH3 + H2O2 + 3-Aminopropanal (rxn02250, EC 1.4.3.21, 1.4.3.22)
- H2O + O2 + N1-Acetylspermine => H2O2 + N1-Acetylspermidine + 3-Aminopropanal (rxn02752, EC 1.5.3.11, 1.5.3.13)
- H2O + O2 + N1-Acetylspermidine => H2O2 + 3-Aminopropanal + N-Acetylputrescine (rxn09878, EC 1.5.3.11)
- H2O + O2 + N-Acetylputrescine => H2O2 + 4-Aminobutanal + 3-Aminopropanal (rxn13146)
- H2O + O2 + Spermine => H2O2 + Spermidine + 3-Aminopropanal (rxn13388, EC 1.5.3.16, 1.5.3.17)
- H2O + O2 + Spermidine => H2O2 + Putrescine + 3-Aminopropanal (rxn15946, EC 1.5.3.17)
- H2O + O2 + 1,5,9,13-tetraazatridecane => H2O2 + 3-Aminopropanal + Bis(3-aminopropyl)amine (rxn20936, EC 1.5.3.16)
- 3-Aminopropanal [inside] <=> 3-Aminopropanal [outside] (rxn33749)
- H2O + O2 + H+ + Thermospermine => H2O2 + Spermidine + 3-Aminopropanal (rxn54357)
Consumed in:
- H2O + NAD + 3-Aminopropanal => NADH + 2 H+ + beta-Alanine (rxn00653, EC 1.2.1.-, 1.2.1.19)
- H2O + 3-Aminopropanal + NAD-P-OR-NOP <=> 2 H+ + beta-Alanine + NADH-P-OR-NOP (rxn24151, EC 1.2.1.3)
- H2O + NADP + 3-Aminopropanal => NADPH + 2 H+ + beta-Alanine (rxn24152, EC 1.2.1.3)
- NAD + 3-Aminopropanal => NADH + beta-Alanine (rxn30868)
- NADP + 3-Aminopropanal => NADPH + beta-Alanine (rxn30869)